nitrate reduction III (dissimilatory)

Organism: Escherichia coli K-12 MG1655
Source: EcoCyc 27.1

Steps:
1. formate [out] + 2 H+ [in] + a menaquinone => H+ [out] + CO2 [out] + a menaquinol (EC 1.17.5.3; FORMATEDEHYDROG-RXN; location: inner membrane (sensu Gram-negative Bacteria))
   enzyme: formate dehydrogenase N, encoded by fdnI (b1476) + fdnH (b1475) + fdnG (b1474); cofactors: heme b, [4Fe-4S] iron-sulfur cluster, bis(guanylyl molybdopterin cofactor); inhibited by p-hydroxymercuribenzoate, iodoacetamide, hydrogen cyanide, azide, oxygen; evidence: experimental, PMID 1099093
   enzyme: formate dehydrogenase, encoded by fdoI (b3892) + fdoH (b3893) + fdoG (b3894); cofactors: heme b, [4Fe-4S] iron-sulfur cluster, bis(guanylyl molybdopterin cofactor); evidence: experimental, PMID 1504073, 1650339
2. a menaquinol + nitrate [in] + 2 H+ [in] => a menaquinone + nitrite [in] + H2O [in] + 2 H+ [out] (EC 1.7.5.1; RXN0-3501; location: inner membrane (sensu Gram-negative Bacteria))
   enzyme: menaquinol:nitrate oxidoreductase, encoded by narI (b1227) + narH (b1225) + narG (b1224); cofactors: heme b, [3Fe-4S] iron-sulfur cluster, bis(guanylyl molybdopterin cofactor), [4Fe-4S] iron-sulfur cluster; inhibited by 2-n-heptyl-4-hydroxyquinoline-N-oxide, stigmatellin, hydrogen cyanide, azide (competitive); evidence: experimental, PMID 4151408, 10464201, 6330027, 7047497
   enzyme: nitrate reductase, encoded by narV (b1465) + narZ (b1468) + narY (b1467); cofactors: heme b, bis(guanylyl molybdopterin cofactor), an iron-sulfur cluster; inhibited by 2-n-heptyl-4-hydroxyquinoline-N-oxide, azide, potassium cyanide, p-chloromercuribenzoate, Na+, K+; evidence: experimental, PMID 3311749, 2139607

Genes (12): fdnI, fdnH, fdnG, fdoI, fdoH, fdoG, narI, narH, narG, narV, narZ, narY

Identifier: PWY0-1321
Synonyms: formate to nitrate electron transfer
Pathway class: Anaerobic Respiration; Electron Transfer; Nitrate Reduction
Evidence: experimental
References: PMID 5996, 4616697

Summary:
In the anaerobic respiratory chain formed by formate dehydrogenase and nitrate reductase the transfer of electrons from formate to nitrate is coupled to the generation of a proton-motive force (pmf) across the cytoplasmic membrane [PMID 4905536, 4616697, 5996, 6255943]. The formate to nitrate respiratory chain in E. coli generates pmf (H+/e- = 2) by a redox loop mechanism as first described by Peter Mitchell [PMID 5329743]. Two electrons are transferred from the formate oxidation site in the periplasm to the site of nitrate reduction in the cytoplasm by a menaquinone pool which drives proton translocation in the opposite direction. 

E. coli K-12 contains two respiratory formate dehydrogenases. Formate dehydrogenase N (FDH-N) is induced by anaerobiosis and the presence of nitrate [PMID 12923080, 2168848] whereas aerobic conditions, and to a lesser extent nitrate under anaerobic conditions, induce expression of formate dehydrogenase O (FDH-O) [PMID 8522521]. Formate dehydrogenase N contributes to the generation of proton potential (H+/e- = 1); oxidation of formate in the periplasm is accompanied by menaquinone reduction at the cytoplasmic face of the inner membrane [PMID 11884747]. 

E. coli K-12 also contains two energy conserving (H+/e- = 1) nitrate reductases. Expression of nitrate reductase A (NRA) occurs in response to high levels of nitrate in the environment whereas expression of nitrate reductase Z (NRZ) is not dependent on nitrate levels or anaerobiosis [PMID 10464201]. 

FDH-N and NRA are coupled together in the anaerobic formate to nitrate electron transfer pathway when levels of nitrate are high. FDH-O and NRZ also couple together to catalyse formate dependent nitrate reduction - this pathway operates when cell suspensions from aerobically grown cultures are placed under anaerobic conditions and thus its physiological importance may be in the transition to anaerobiosis [PMID 1504073, 8522521].
